Automatic matches of the figure's words to Homo sapiens gene names (unchecked): BNIP3L, PINK1, PRKN, MAP1LC3A, MFN2

Caption: (a) In Parkin-dependent mitophagy, parkin translocates to damaged mitochondria with decreased membrane potential and ubiquitinates Mfn2 (diamond) in the mitochondrial membrane, prevents fusion with healthy mitochondria and facilitates binding with LC3 via P62, thereby inducing mitophagy of the damaged organelle. (b) In the BNIP/NIX-mediated parkin-independent pathway, the cytosolic protein NIX (rectangle) translocates to the mitochondria and binds with BNIP inducing mitophagy. (c) In the cardiolipin (CL)-dependent parkin-independent pathway, the phospholipid CL (star-shape) "flips" to the exterior surface of outer membrane of stressed mitochondria with the help of flippase/scramblase 3 and binds with LC3 (circle) after recruiting the latter and induces mitophagy.
Paper: Abnormal Glucose Metabolism in Alzheimer’s Disease: Relation to Autophagy/Mitophagy and Therapeutic Approaches. Kalpita Banerjee, et al. Neurochem Res. ;40(12):2557-2569. PMC4674363, F3
Pathway figure: Abnormal Glucose Metabolism in Alzheimer’s Disease: Relation to Autophagy/Mitophagy and Therapeutic Approaches
